Curated chemical-gene interactions, Comparative Toxicogenomics Database
Organism: Rattus norvegicus

The compound results in increased expression of mRNA:
- Gpr55, Trpv1, Trpv3 (PMID 30633929)

The compound results in increased activity of protein:
- Trpv4 (PMID 21726418)

Effects on cell and tissue processes:
- the compound results in increased cellular metabolic process, in Embryo, Mammalian, Cerebral Cortex, Neurons, Cells, Cultured (PMID 31104297)
- the compound results in increased negative regulation of response to drug, in Body Regions (PMID 30633929)
- [the compound results in increased negative regulation of response to drug] which results in decreased susceptibility to methyl 6,7-dimethoxy-4-ethyl-beta-carboline-3-carboxylate, in Body Regions (PMID 30633929)
- [the compound results in increased negative regulation of response to drug] which results in decreased susceptibility to Pentylenetetrazole, in Body Regions (PMID 30633929)
- the compound results in increased positive regulation of neuron death, in Lateral Thalamic Nuclei (PMID 30633929)
- the compound results in decreased response to electrical stimulus, in Body Regions (PMID 30633929)

Compound: cannabidivarin (MeSH C580853)
